Reaction: (R)-beta-hydroxy-L-kynurenine (MNXM163628) + H(+) (MNXM1) + formate (MNXM39) = (R)-N-formyl-beta-hydroxy-L-kynurenine (MNXM163994) + H2O (WATER)
Mass and charge balanced.

The same reaction in each source database:
- MetaCyc: (R)-N-formyl-beta-hydroxy-L-kynurenine + H2O => (R)-beta-hydroxy-L-kynurenine + formate + H+
- ModelSEED: H2O + (R)-N-formyl-beta-hydroxy-L-kynurenine = Formate + H+ + (2S,3R)-4-(2-aminophenyl)-2-amino-3-hydroxy-4-oxobutanoate

Names: arylformamidase
EC numbers: 3.5.1.9 (arylformamidase)
Source identifiers: MetaCyc RXN-17150, ModelSEED rxn45594
MetaNetX MNXR120693
